Q9EQI5
Organism: Mus musculus

Receptors in cell-cell communication lists:
1. A0A0R4J0J4: listed by OmniPath ligrecextra; PMID 10699158, 22633458
2. Adra2a (Alpha-2A adrenergic receptor): listed by OmniPath ligrecextra; PMID 32196115
3. Cxcr1 (C-X-C chemokine receptor type 1): listed by OmniPath ligrecextra; stimulation; PMID 8702798, 8550564, 16189514, 1427896, 8137938, 22633458, 8195702, 10699158, 24335961, 9126332
4. Cxcr2 (C-X-C chemokine receptor type 2): listed by OmniPath ligrecextra; stimulation; PMID 8702798, 8550564, 16189514, 1427896, 8137938, 22633458, 8195702, 10699158, 24335961, 9126332
5. G5E8D5: listed by OmniPath ligrecextra; PMID 32196115
6. Mtnr1a (Melatonin receptor type 1A): listed by OmniPath ligrecextra; PMID 32196115